Curated chemical-gene interactions, Comparative Toxicogenomics Database
Organism: Mus musculus

Interactions in context:
- the compound inhibits the reaction [Rimonabant binds to CNR1 protein] (PMID 26052038)
- the compound promotes the reaction [3-(2-hydroxy-4-(1,1-dimethylheptyl)phenyl)-4-(3-hydroxypropyl)cyclohexanol binds to CNR1 protein] (PMID 26052038)
- the compound promotes the reaction [(3R)-((2,3-dihydro-5-methyl-3-((4-morpholinyl)methyl)pyrrolo-(1,2,3-de)-1,4-benzoxazin-6-yl)(1-naphthalenyl))methanone binds to CNR1 protein] (PMID 26052038)

Effects on cell and tissue processes:
- the compound promotes the reaction [anandamide results in increased associative learning] (PMID 26052038)
- the compound promotes the reaction [[anandamide results in increased associative learning] which results in increased chemosensory behavior] (PMID 26052038)
- [anandamide co-treated with the compound] results in increased associative learning (PMID 26052038)
- [[anandamide co-treated with the compound] results in increased associative learning] which results in increased positive regulation of response to food (PMID 26052038)
- the compound inhibits the reaction [Carrageenan results in increased behavioral response to chemical pain], in Foot (PMID 26052038)
- Rimonabant inhibits the reaction [the compound inhibits the reaction [Carrageenan results in increased behavioral response to chemical pain]], in Foot (PMID 26052038)
- Rimonabant inhibits the reaction [the compound inhibits the reaction [[Carrageenan results in increased behavioral response to chemical pain] which results in increased detection of mechanical stimulus involved in sensory perception of pain]], in Foot (PMID 26052038)
- Rimonabant inhibits the reaction [the compound inhibits the reaction [[[Carrageenan results in increased behavioral response to chemical pain] which results in increased detection of mechanical stimulus involved in sensory perception of pain] which results in increased behavioral response to pain]], in Foot (PMID 26052038)
- Rimonabant inhibits the reaction [the compound inhibits the reaction [[Carrageenan results in increased behavioral response to chemical pain] which results in increased detection of temperature stimulus involved in sensory perception of pain]], in Foot (PMID 26052038)
- Rimonabant inhibits the reaction [the compound inhibits the reaction [[[Carrageenan results in increased behavioral response to chemical pain] which results in increased detection of temperature stimulus involved in sensory perception of pain] which results in increased behavioral response to pain]], in Foot (PMID 26052038)
- the compound inhibits the reaction [[Carrageenan results in increased detection of mechanical stimulus involved in sensory perception of pain] which results in increased behavioral response to pain], in Foot (PMID 26052038)
- the compound inhibits the reaction [[Carrageenan results in increased detection of temperature stimulus involved in sensory perception of pain] which results in increased behavioral response to pain], in Foot (PMID 26052038)
- the compound promotes the reaction [3-(2-hydroxy-4-(1,1-dimethylheptyl)phenyl)-4-(3-hydroxypropyl)cyclohexanol results in decreased behavioral response to pain] (PMID 26052038)
- [[the compound results in decreased response to axon injury] which results in decreased detection of mechanical stimulus involved in sensory perception of pain] which results in decreased behavioral response to pain, in Sciatic Nerve (PMID 26052038)
- [[the compound results in decreased response to axon injury] which results in decreased detection of temperature stimulus involved in sensory perception of pain] which results in decreased behavioral response to pain, in Sciatic Nerve (PMID 26052038)
- Rimonabant inhibits the reaction [[[the compound results in decreased response to axon injury] which results in decreased detection of mechanical stimulus involved in sensory perception of pain] which results in decreased behavioral response to pain], in Sciatic Nerve (PMID 26052038)
- Rimonabant inhibits the reaction [[[the compound results in decreased response to axon injury] which results in decreased detection of temperature stimulus involved in sensory perception of pain] which results in decreased behavioral response to pain], in Sciatic Nerve (PMID 26052038)
- the compound inhibits the reaction [Carrageenan results in increased detection of mechanical stimulus involved in sensory perception of pain], in Foot (PMID 26052038)
- [the compound results in decreased response to axon injury] which results in decreased detection of mechanical stimulus involved in sensory perception of pain, in Sciatic Nerve (PMID 26052038)
- Rimonabant inhibits the reaction [[the compound results in decreased response to axon injury] which results in decreased detection of mechanical stimulus involved in sensory perception of pain], in Sciatic Nerve (PMID 26052038)
- the compound inhibits the reaction [Carrageenan results in increased detection of temperature stimulus involved in sensory perception of pain], in Foot (PMID 26052038)
- [the compound results in decreased response to axon injury] which results in decreased detection of temperature stimulus involved in sensory perception of pain, in Sciatic Nerve (PMID 26052038)
- Rimonabant inhibits the reaction [[the compound results in decreased response to axon injury] which results in decreased detection of temperature stimulus involved in sensory perception of pain], in Sciatic Nerve (PMID 26052038)
- the compound promotes the reaction [3-(2-hydroxy-4-(1,1-dimethylheptyl)phenyl)-4-(3-hydroxypropyl)cyclohexanol results in decreased multicellular organismal movement], in Body Regions (PMID 26052038)
- the compound promotes the reaction [3-(2-hydroxy-4-(1,1-dimethylheptyl)phenyl)-4-(3-hydroxypropyl)cyclohexanol results in increased negative regulation of locomotion involved in locomotory behavior] (PMID 26052038)
- the compound promotes the reaction [3-(2-hydroxy-4-(1,1-dimethylheptyl)phenyl)-4-(3-hydroxypropyl)cyclohexanol results in increased positive regulation of GTP binding], in Brain, Subcellular Fractions (PMID 26052038)
- the compound promotes the reaction [anandamide results in increased positive regulation of GTP binding], in Brain, Subcellular Fractions (PMID 26052038)
- the compound results in decreased response to axon injury, in Sciatic Nerve (PMID 26052038)
- Rimonabant inhibits the reaction [the compound results in decreased response to axon injury], in Sciatic Nerve (PMID 26052038)
- the compound promotes the reaction [3-(2-hydroxy-4-(1,1-dimethylheptyl)phenyl)-4-(3-hydroxypropyl)cyclohexanol results in decreased temperature homeostasis], in Rectum (PMID 26052038)
- the compound promotes the reaction [anandamide results in decreased temperature homeostasis], in Rectum (PMID 26052038)

Compound: 6-methyl-3-(2-nitro-1-(thiophen-2-yl)propyl)-2-phenyl-1H-indole (MeSH C000604852)
